A drug

Properties:
- Formula: C9H13NOS
- Exact mass: 183.0718
- Mol weight: 183.27

Efficacy:
- Neuroleptic, Trace amine associated receptor agonist

Targets:
- TAAR1
- HTR1A

Pathways of the targets:
- Neuroactive ligand-receptor interaction (hsa04080)
- Serotonergic synapse (hsa04726)

This drug is Ulotaront (USAN/INN).
KEGG drug D12474

Classification:
- Target-based classification of drugs > G Protein-coupled receptors > Rhodopsin family > Serotonin > HTR1A
- Target-based classification of drugs > G Protein-coupled receptors > Rhodopsin family > Trace amine > TAAR1

Comment:
- Treatment of schizophrenia, narcolepsy, Parkinson's disease psychosis and major depressive disorder
- Chemical structure group: DG03247

Cross-references:
- CAS: 1310426-33-5
- PubChem: 497620887
- PDB-CCD: UJL[PDBj]
